Gumarontinib hydrate (JAN)
KEGG drug D12705
Also called: Haiyitan (TN)

Properties:
Formula: C21H17N9O2S. H2O
Exact mass: 477.1332
Mol weight: 477.50

Efficacy:
Antineoplastic, Receptor tyrosine kinase inhibitor

Targets:
MET* [HSA_VAR:4233v4]

Pathways of the targets:
Ras signaling pathway (hsa04014)
PI3K-Akt signaling pathway (hsa04151)
Pathways in cancer (hsa05200)
Transcriptional misregulation in cancer (hsa05202)
Non-small cell lung cancer (hsa05223)

Networks:
Non-small cell lung cancer (nt06266)

Class:
Antineoplastic
DG01918  Tyrosine kinase inhibitor
DG01917  Receptor tyrosine kinase inhibitor

Classification:
Therapeutic category of drugs in Japan > 4  Agents affecting cellular function > 42  Antineoplastics > 429  Miscellaneous > 4291  Other Antitumors
Drug groups > Antineoplastic > DG01918  Tyrosine kinase inhibitor > DG01917  Receptor tyrosine kinase inhibitor
Target-based classification of drugs > Protein kinases > Receptor tyrosine kinases (RTK) > MET family > MET* [HSA_VAR:4233v4]
New drug approvals in Japan [br08318.html] > Drugs with new active ingredients
New drug approvals in the USA, Europe and Japan [br08328.html] > Approval dates by FDA, EMA and PMDA
Pharmacogenomic biomarkers [br08341.html] > Somatic variations in targeted cancer therapies

Comment:
Therapeutic category: 4291
Product: D12705<JP>

Cross-references:
PubChem: 497621118
